# CEBPA (CCAAT enhancer binding protein alpha)

Organism: Homo sapiens
Source: CollecTRI
Content: signed transcription factor to target gene interactions collected from curated and text-mined resources

Activated targets (201):
- TWNK (twinkle mtDNA helicase): ExTRI, NTNU curated; PMID 22577844
- CYP2C9: ExTRI, NTNU curated (sign from the factor's usual mode); PMID 19702536
- HSD17B11: ExTRI, NTNU curated, TRRUST; PMID 21549806
- ORM1: ExTRI, NTNU curated; PMID 9872941
- CASP8: GEREDB; PMID 18987666
- IGF1: TFactS, TRRUST; PMID 7708053
- FOLR1 (folate receptor alpha): ExTRI, NTNU curated (sign from the factor's usual mode); PMID 20817090
- CXCL12: CytReg; PMID 25453873
- MT2A: ExTRI, GEREDB, NTNU curated; PMID 17363595
- NOS2: NTNU curated (sign from the factor's usual mode); PMID 14754879
- ADH1C: ExTRI, NTNU curated; PMID 1620113
- CD163: TRRUST (sign from the factor's usual mode); PMID 10725797
- IGFBP5: ExTRI, GEREDB, NTNU curated; PMID 20127863, 20583135
- NFKB1: ExTRI, NTNU curated, TFactS; PMID 19380823, 21346255
- CYP2A6: ExTRI, NTNU curated; PMID 15671201
- HP: DoRothEA-A, ExTRI, HTRI, NTNU curated, TFactS; PMID 12074569, 14661730, 16172914
- ADRB3: ExTRI, NTNU curated (sign from the factor's usual mode); PMID 11024036, 23798383
- SOCS3: ExTRI, GEREDB, NTNU curated, TRRUST; PMID 18212493, 19332118, 20351777
- C6: ExTRI, NTNU curated; PMID 8805625
- SERPINE1: ExTRI, NTNU curated (sign from the factor's usual mode); PMID 17197388
- FN1: TRRUST (sign from the factor's usual mode); PMID 1320003
- DSC3: ExTRI, NTNU curated; PMID 15030314
- CYP3A4: ExTRI, NTNU curated, TRRUST; PMID 12542705, 12695546, 15100175, 15778453
- CEBPA: ExTRI, NTNU curated, SIGNOR, TFactS; PMID 11283671, 12032776, 12502863, 12885907, 12915572, 19380823, 19742317, 19901962, 20157332, 21486951, 23981481, 24091675 and 4 more
- C7: ExTRI, NTNU curated; PMID 12595902
- ALB: ExTRI, NTNU curated, TFactS, TRRUST; PMID 10198916, 10542249, 16452305, 16608438, 19932685, 7564318, 8288579, 8314088, 8703043
- UGT2B7: ExTRI, NTNU curated (sign from the factor's usual mode); PMID 9614204
- SLC10A1: TRRUST (sign from the factor's usual mode); PMID 11031103
- CES1: DoRothEA-A, ExTRI, HTRI, NTNU curated; PMID 15752068, 18305377
- IL4: CytReg, ExTRI, NTNU curated, TFactS; PMID 21454593
- APOB: ExTRI, GEREDB, NTNU curated, TFactS; PMID 1545795, 8344962, 9921275
- LPIN1: ExTRI, NTNU curated, TFactS; PMID 18930917
- NPR1: ExTRI, NTNU curated (sign from the factor's usual mode); PMID 12095686
- CXCL8: CytReg, ExTRI, GEREDB, NTNU curated; PMID 18199703, 22685373, 25119735, 8999951
- PTK2: GEREDB (sign from the factor's usual mode); PMID 11429278
- SLC2A4: ExTRI, GEREDB, NTNU curated, TFactS; PMID 12641495, 16754198, 18408001, 20698834, 23647459
- CRMP1: ExTRI, NTNU curated, TFactS, TRRUST; PMID 18524846
- COPS5 (COP9 signalosome subunit 5): Pavlidis2021; PMID 21689417
- LEP: ExTRI, NTNU curated, TRRUST; PMID 11340085, 12049196, 12861022, 16461934, 21304902, 21983012, 23544093, 8570651, 8633022, 9030601, 9790921
- SST: GEREDB; PMID 7799950
- GNAI2: ExTRI, NTNU curated (sign from the factor's usual mode); PMID 24580717
- IL5: TRRUST (sign from the factor's usual mode); PMID 10453008
- ITGAX: ExTRI, NTNU curated, TFactS, TRRUST; PMID 12935984, 9360988
- DEFA3: DoRothEA-A, ExTRI, HTRI, NTNU curated, TRRUST (sign from the factor's usual mode); PMID 10706719
- ADIPOQ: ExTRI, GOA, NTNU curated; PMID 15919796, 17090532, 18931025, 19932681
- CXCR2: TRRUST (sign from the factor's usual mode); PMID 18555777
- AMELY: Pavlidis2021; PMID 16674681
- SFTPD: DoRothEA-A, ExTRI, NTNU curated, SIGNOR, TRRUST; PMID 11596110, 11912209
- SAA2: ExTRI, GEREDB, NTNU curated (sign from the factor's usual mode); PMID 15812237, 9570146
- STAT3: TRRUST (sign from the factor's usual mode); PMID 24429361
- COMT (catechol-O-methyltransferase): ExTRI, NTNU curated; PMID 8672242
- ADH1B: ExTRI, NTNU curated, TFactS; PMID 1620113
- HOMER3: TRRUST (sign from the factor's usual mode); PMID 14645007
- CTSL: ExTRI, NTNU curated; PMID 21687683
- FABP4 (fatty acid binding protein 4): ExTRI, NTNU curated (sign from the factor's usual mode); PMID 15110775, 15158467
- MAD1L1: TRRUST (sign from the factor's usual mode); PMID 21345218
- MMP1 (matrix metallopeptidase 1): ExTRI, NTNU curated; PMID 19723873
- hsa-miR-223-3p: ExTRI, GEREDB, NTNU curated; PMID 16325577, 20018373
- CSF2: ExTRI (sign from the factor's usual mode); PMID 7565736
- OXTR: ExTRI, GEREDB, NTNU curated; PMID 15494465, 21734268
- RETN: ExTRI, NTNU curated, TFactS; PMID 11901161, 12730330, 16076545, 16740979, 19126543, 19564408
- IL10: CytReg, TRRUST; PMID 12219016, 12493739
- IL6: ExTRI, GEREDB, NTNU curated, TRRUST; PMID 10748205, 11975924, 15158360
- SMYD2: DoRothEA-A, HTRI (sign from the factor's usual mode); PMID 17242690
- PLA2G2A: GEREDB; PMID 15802623
- CEBPB: ExTRI, GEREDB, NTNU curated; PMID 10542314, 20659895, 24216764
- SCD: TFactS; PMID 11414710, 7480063
- ASNS: GEREDB; PMID 15048083
- SERPINC1: TRRUST; PMID 8910619
- CFTR: NTNU curated (sign from the factor's usual mode); PMID 23560079
- DBP (D-box binding PAR bZIP transcription factor): ExTRI, GEREDB, NTNU curated (sign from the factor's usual mode); PMID 9571207
- CPB2: ExTRI, NTNU curated; PMID 12000765
- CPS1: ExTRI, NTNU curated; PMID 1511897, 19272383, 9774647
- hsa-miR-122-5p: ExTRI, NTNU curated; PMID 21038412
- CCR2: ExTRI, NTNU curated; PMID 18363963
- ELANE (elastase, neutrophil expressed): ExTRI, NTNU curated, SIGNOR, TRRUST; PMID 12949251, 16247445, 17360796, 19620402, 8756629
- S100A9 (S100 calcium binding protein A9): DoRothEA-A, ExTRI, HTRI, NTNU curated, SIGNOR, TRRUST; PMID 9706399, 9717674
- CD68: GEREDB (sign from the factor's usual mode); PMID 12522006
- CYP19A1: ExTRI, NTNU curated; PMID 11994385
- TUBA4A: GEREDB; PMID 12441050
- GAPDH: DoRothEA-A, GEREDB, HTRI, TRRUST (sign from the factor's usual mode); PMID 12842822, 7864870
- TLR9: ExTRI, GEREDB, NTNU curated, TRRUST; PMID 15294971
- MPO: ExTRI, NTNU curated; PMID 18363963
- GPX4: ExTRI, NTNU curated (sign from the factor's usual mode); PMID 21252226
- LGALS1: ExTRI, NTNU curated; PMID 21880716
- TNFRSF1A: DoRothEA-A, ExTRI, HTRI, NTNU curated; PMID 19523687, 20861254
- HK3: TRRUST (sign from the factor's usual mode); PMID 24584857
- ZNF268: GEREDB (sign from the factor's usual mode); PMID 18774934
- HMOX1: ExTRI, GEREDB, NTNU curated (sign from the factor's usual mode); PMID 20348279
- MSTN: ExTRI, NTNU curated; PMID 18334608
- GPAM: ExTRI, NTNU curated; PMID 22634312
- HPN: GEREDB (sign from the factor's usual mode); PMID 10411637
- INSR: ExTRI, NTNU curated, TRRUST; PMID 8288055
- VDR (vitamin D receptor): GEREDB; PMID 19054766
- TP63: ExTRI, NTNU curated (sign from the factor's usual mode); PMID 22249251
- IL3: TRRUST (sign from the factor's usual mode); PMID 10453008
- FLT3: ExTRI, NTNU curated (sign from the factor's usual mode); PMID 23340802
- OSR2: GEREDB (sign from the factor's usual mode); PMID 16436053
- DEFA1B: TRRUST (sign from the factor's usual mode); PMID 10706719
- ARG1: GEREDB (sign from the factor's usual mode); PMID 12359078, 15465791
- ALDOB: ExTRI, GEREDB, NTNU curated; PMID 12034748, 7843280
- SMARCA4: GEREDB (sign from the factor's usual mode); PMID 16452305, 16735515
- ID1: TRRUST (sign from the factor's usual mode); PMID 22568493
- CEBPE: ExTRI, GEREDB, NTNU curated; PMID 11278928, 11929766, 12032776, 14636649, 17934488
- PCK1: ExTRI, GEREDB, NTNU curated, TRRUST; PMID 10224054, 10681569, 10854692, 12237288, 12560325, 17094771, 7935427, 8093246, 9867832
- SCGB1A1: ExTRI, NTNU curated, TFactS; PMID 10745028, 11193754, 11193765, 12161423
- SPP1: DoRothEA-A, ExTRI, GEREDB, HTRI, NTNU curated, TRRUST; PMID 14712233
- TF: ExTRI, NTNU curated; PMID 12939601
- GFI1: GEREDB, SIGNOR; PMID 20924107
- AKR1C1: GEREDB (sign from the factor's usual mode); PMID 20338228
- GH1: ExTRI, GEREDB, NTNU curated; PMID 11579200, 11914124, 8702932
- FCAR: ExTRI, NTNU curated; PMID 15928042
- THOC1: DoRothEA-A, HTRI (sign from the factor's usual mode); PMID 17242690
- STAR: DoRothEA-A, HTRI, SIGNOR, TRRUST; PMID 18583320
- STAT5B: ExTRI, NTNU curated (sign from the factor's usual mode); PMID 21542777
- PPARG: ExTRI, NTNU curated, TFactS; PMID 10862621, 15110775, 15158467, 15632071, 15664998, 16580992, 18619497, 19059241, 20725087, 22553076, 23071089, 9367890
- UCP1 (uncoupling protein 1): ExTRI, NTNU curated, TFactS; PMID 12525499, 15762841, 9840461
- SREBF1: ExTRI, NTNU curated; PMID 23422505
- CCL2: CytReg, GOA, TRRUST; PMID 24429361
- MAT1A (methionine adenosyltransferase 1A): GEREDB (sign from the factor's usual mode); PMID 20146079
- FOXA2: TFactS; PMID 15205324
- CSF1: TRRUST (sign from the factor's usual mode); PMID 9632776
- GLS2: TFactS; PMID 12444921
- CAMP: GEREDB; PMID 12515729
- IGF2: DoRothEA-A, HTRI, TFactS, TRRUST; PMID 7659086
- SCGB3A2: ExTRI, GEREDB, NTNU curated (sign from the factor's usual mode); PMID 18632661
- FTO: SIGNOR; PMID 24877091
- PROS1: GEREDB; PMID 17061980
- ICAM1: TRRUST (sign from the factor's usual mode); PMID 9916895
- CTSK: ExTRI, NTNU curated (sign from the factor's usual mode); PMID 23580622
- APOA1: DoRothEA-A, GEREDB; PMID 15109267, 1900840
- BCL2: ExTRI, IntAct, NTNU curated, TFactS, TRRUST; PMID 12970736, 15713621, 16254192, 18987666, 23814099
- PCK2: TRRUST (sign from the factor's usual mode); PMID 11042264
- SIRT1: ExTRI, NTNU curated; PMID 20157332
- CSF2RA: TRRUST (sign from the factor's usual mode); PMID 7565736
- PSG6: ExTRI, NTNU curated; PMID 7646815
- PRL: ExTRI, NTNU curated, TRRUST; PMID 10499509, 11340077, 12554749, 16908544, 17187171
- MC5R: GEREDB; PMID 20352127
- ABCA3: TFactS; PMID 17890326
- DAPK2 (death associated protein kinase 2): ExTRI, NTNU curated; PMID 24038216
- CYP2B6: ExTRI, NTNU curated (sign from the factor's usual mode); PMID 20624854
- PER2: ExTRI, NTNU curated, SIGNOR; PMID 22260161
- COP1: ExTRI (sign from the factor's usual mode); PMID 18815134
- CDKN1A: ExTRI, GEREDB, NTNU curated, TFactS; PMID 12502863, 15466360, 8846917, 9442037
- PLD1: ExTRI, NTNU curated; PMID 19950202
- HAMP: ExTRI, GOA, NTNU curated, SIGNOR, TRRUST; PMID 12183449, 16946298, 18326822, 18671304
- FASN: GEREDB (sign from the factor's usual mode); PMID 15319454
- APOC3: DoRothEA-A; PMID 2161843
- NFYA: ExTRI (sign from the factor's usual mode); PMID 15150264
- ANXA1: ExTRI, NTNU curated; PMID 17464329
- SOAT1: ExTRI, NTNU curated; PMID 23564383
- SLC46A1: ExTRI, NTNU curated (sign from the factor's usual mode); PMID 23313509
- PLIN5: ExTRI, NTNU curated; PMID 22902957
- LRPAP1: ExTRI, NTNU curated; PMID 12477864
- SAA1 (serum amyloid A1): TFactS, TRRUST; PMID 12410800
- CD36: ExTRI, NTNU curated (sign from the factor's usual mode); PMID 18263877
- CCL3: ExTRI, NTNU curated (sign from the factor's usual mode); PMID 12560229
- SLC28A2: GEREDB (sign from the factor's usual mode); PMID 17187757
- EDNRB: GEREDB (sign from the factor's usual mode); PMID 11093771
- STEAP4: ExTRI, NTNU curated (sign from the factor's usual mode); PMID 20304921
- KRT10: ExTRI, NTNU curated; PMID 10588870
- LNP1: ExTRI, NTNU curated; PMID 9418879
- AMELX: ExTRI, NTNU curated, TFactS; PMID 10766866, 10859305, 16595692, 16674681, 17704518, 23398885
- FOS: ExTRI, NTNU curated; PMID 17254333, 8294101
- IVL: NTNU curated (sign from the factor's usual mode); PMID 12080077
- UGT1A1: ExTRI, NTNU curated (sign from the factor's usual mode); PMID 9614204
- F9 (coagulation factor IX): DoRothEA-A, HTRI, SIGNOR, TRRUST; PMID 8075306
- AFP: DoRothEA-A, ExTRI, HTRI, NTNU curated, TRRUST; PMID 1377818, 15924879, 17188819, 7518671, 7549116
- APOA2: ExTRI, NTNU curated (sign from the factor's usual mode); PMID 8369280
- EPHX1: ExTRI, GEREDB, NTNU curated; PMID 15150264
- AACS: GEREDB (sign from the factor's usual mode); PMID 18514076
- SPI1: DoRothEA-A, ExTRI, GEREDB, GOA, NTNU curated, SIGNOR, TRRUST; PMID 12032776, 12949251, 14592841, 14636649, 17671233, 20972335, 24429361
- CD33 (CD33 molecule): GEREDB; PMID 19259613
- MSR1: TRRUST (sign from the factor's usual mode); PMID 9743233
- MIR661: ExTRI, NTNU curated; PMID 19584269
- ACAT1: ExTRI, NTNU curated (sign from the factor's usual mode); PMID 23564383
- CCL5: CytReg; PMID 11259372
- ALOX5AP (arachidonate 5-lipoxygenase activating protein): DoRothEA-A, HTRI (sign from the factor's usual mode); PMID 12571239
- SOD1: ExTRI, NTNU curated; PMID 9013901, 9426001
- G6PC1 (glucose-6-phosphatase catalytic subunit 1): ExTRI, NTNU curated (sign from the factor's usual mode); PMID 15388792
- DGAT2: ExTRI, GEREDB, NTNU curated (sign from the factor's usual mode); PMID 17504763, 20416398
- PTGS2: DoRothEA-A, ExTRI, HTRI, NTNU curated, TFactS; PMID 10956548, 12914528, 20506344
- hsa-miR-328-3p: ExTRI, NTNU curated (sign from the factor's usual mode); PMID 23991164
- CYP2D6: ExTRI, NTNU curated; PMID 22355045
- SMARCA2 (SWI/SNF related BAF chromatin remodeling complex subunit ATPase 2): NTNU curated (sign from the factor's usual mode); PMID 18082132
- MMP8: GEREDB (sign from the factor's usual mode); PMID 12515729
- LTF: DoRothEA-A, ExTRI, HTRI, NTNU curated (sign from the factor's usual mode); PMID 12522000, 22184527
- HSD11B1: ExTRI, NTNU curated, SIGNOR, TFactS; PMID 10906322, 17951535, 19088256
- DIO2: ExTRI, NTNU curated; PMID 22689263
- PIN1: ExTRI, NTNU curated; PMID 20376080
- NF1: ExTRI, NTNU curated; PMID 15988004, 18440323
- SLC9A1 (solute carrier family 9 member A1): ExTRI, GOA, NTNU curated; PMID 8572170
- NR1H3: ExTRI, NTNU curated (sign from the factor's usual mode); PMID 12054659, 23639777
- CFLAR: ExTRI, NTNU curated, TFactS; PMID 18987666
- FOSB: ExTRI, NTNU curated (sign from the factor's usual mode); PMID 21820506
- GSTZ1: GEREDB; PMID 16376852
- VLDLR: TRRUST (sign from the factor's usual mode); PMID 10064725
- AGT: ExTRI, NTNU curated (sign from the factor's usual mode); PMID 19564408, 24191285
- HSPA4: TRRUST; PMID 2247079
- HNF4A: TFactS; PMID 11522818
- CSF3R: ExTRI, GOA, NTNU curated, TRRUST; PMID 10233885, 10453008, 11753385, 11830484, 11978795, 17082780, 20864248, 8695841

Repressed targets (37):
- MYB (MYB proto-oncogene, transcription factor): GEREDB; PMID 8756629
- TNF (tumor necrosis factor): GEREDB; PMID 15772366
- JUN (Jun proto-oncogene, AP-1 transcription factor subunit): ExTRI, GEREDB, NTNU curated; PMID 12446786
- BMI1 (BMI1 proto-oncogene, polycomb ring finger): ExTRI, NTNU curated; PMID 15589173
- SULT2A1 (sulfotransferase family 2A member 1): GEREDB; PMID 16357103
- COL2A1 (collagen type II alpha 1 chain): TFactS; PMID 18438857
- PPARD (peroxisome proliferator activated receptor delta): GEREDB; PMID 16166081
- ONECUT1 (one cut homeobox 1): ExTRI, NTNU curated; PMID 10803577
- COL3A1 (collagen type III alpha 1 chain): ExTRI, GEREDB, NTNU curated; PMID 8206947
- MIF (macrophage migration inhibitory factor): GEREDB; PMID 18703634
- IRF1 (interferon regulatory factor 1): GEREDB; PMID 20137113
- PGK1 (phosphoglycerate kinase 1): ExTRI, NTNU curated; PMID 18024476
- CTNNA1 (catenin alpha 1): GEREDB; PMID 20371743
- TRIB2 (tribbles pseudokinase 2): ExTRI, NTNU curated; PMID 24516045
- JUNB (JunB proto-oncogene, AP-1 transcription factor subunit): GEREDB; PMID 12522006
- CCNA2 (cyclin A2): GEREDB; PMID 14688407
- ANGPTL4 (angiopoietin like 4): GEREDB; PMID 18212493
- RNF144A (ring finger protein 144A): ExTRI, NTNU curated; PMID 22184113
- MIA (MIA SH3 domain containing): GEREDB; PMID 16250001, 18438857
- TGFBR2 (transforming growth factor beta receptor 2): ExTRI, NTNU curated; PMID 24284203
- CDK4 (cyclin dependent kinase 4): GEREDB; PMID 11684017, 11867521
- SLC2A2 (solute carrier family 2 member 2): ExTRI, GEREDB, NTNU curated; PMID 12526103, 9806888
- DACH1 (dachshund family transcription factor 1): ExTRI, NTNU curated; PMID 22902925
- VEGFA (vascular endothelial growth factor A): ExTRI, NTNU curated; PMID 18024476
- GSTP1 (glutathione S-transferase pi 1): ExTRI, GEREDB, NTNU curated; PMID 16407263, 17434454, 8537397
- FABP1 (fatty acid binding protein 1): ExTRI, NTNU curated; PMID 23318274
- IL24 (interleukin 24): CytReg, GEREDB; PMID 10942517
- KLK3 (kallikrein related peptidase 3): ExTRI, NTNU curated; PMID 16455820, 16774685
- SOX4 (SRY-box transcription factor 4): SIGNOR; PMID 24183681
- SLC29A1 (solute carrier family 29 member 1 (Augustine blood group)): ExTRI, GEREDB, NTNU curated; PMID 20032083
- MYC (MYC proto-oncogene, bHLH transcription factor): ExTRI, NTNU curated, SIGNOR, TRRUST; PMID 11340171, 12032779, 12757710, 20581311
- CRABP2 (cellular retinoic acid binding protein 2): ExTRI, NTNU curated; PMID 20228061
- TERT (telomerase reverse transcriptase): ExTRI, NTNU curated; PMID 23023397
- CD7 (CD7 molecule): GEREDB; PMID 20398252
- PAX5 (paired box 5): GEREDB; PMID 16407117
- EDN1 (endothelin 1): GEREDB; PMID 12067903
- ADRB2 (adrenoceptor beta 2): ExTRI, NTNU curated; PMID 8855951
